Organism: Staphylococcus aureus (strain MSSA476)

Sub-pathway: CDP-diacylglycerol from sn-glycerol 3-phosphate
Step 3 of 3: Phosphatidate cytidylyltransferase, gene cdsA (SAS1195), UniProt Q6G9V2, EC 2.7.7.41
  a 1,2-diacyl-sn-glycero-3-phosphate + CTP + H(+) => a CDP-1,2-diacyl-sn-glycerol + diphosphate [RHEA:16229]
  Location: Cell membrane; Multi-pass membrane protein
  Function: Transferase that catalyzes the synthesis of a CDP-diacylglycerol (CDP-DAG), the activated form of a phosphatidate.
  Evidence for the pathway: by similarity

Pathway: CDP-diacylglycerol biosynthesis (phospholipid metabolism) in Staphylococcus aureus (strain MSSA476).
